13-hydroxydocosanoate 13-beta-glucosyltransferase
EC 2.4.1.158
Class: Transferases > Glycosyltransferases > Hexosyltransferases
Systematic name: UDP-glucose:13-hydroxydocosanoate 13-beta-D-glucosyltransferase
Also called: 13-glucosyloxydocosanoate 2'-beta-glucosyltransferase; UDP-glucose:13-hydroxydocosanoic acid glucosyltransferase; uridine diphosphoglucose-hydroxydocosanoate glucosyltransferase; UDP-glucose-13-hydroxydocosanoate glucosyltransferase

[Reaction]
- UDP-glucose + 13-hydroxydocosanoate = UDP + 13-beta-D-glucosyloxydocosanoate

[Reactions in KEGG]
- UDP-glucose + 13-Hydroxydocosanoic acid <=> UDP + 13-beta-D-Glucosyloxydocosanoate (R04127)

[Substrates]
- UDP-glucose; 13-hydroxydocosanoate

[Products]
- UDP; 13-beta-D-glucosyloxydocosanoate

[Comment]
- 13-beta-D-Glucosyloxydocosanoate can also act as acceptor, leading to the formation by Candida bogoriensis of the extracellular glycolipid, hydroxydocosanoate sophoroside diacetate.

[History]
- EC 2.4.1.158 created 1986

[References]
- Breithaupt TB and Light RJ. Affinity chromatography and further characterization of the glucosyltransferases involved in hydroxydocosanoic acid sophoroside production in Candida bogoriensis. J Biol Chem 257:9622-8 (1982) PMID:6213610
